probable ATP-binding component of ABC transporter (PA2329)

Organism: Pseudomonas aeruginosa PAO1
Location: Cytoplasmic Membrane
Specific function: ATP binding, ATPase activity

Gene Ontology:
Function: ATP binding; ATPase activity